Relations of Homo sapiens ERV18-1 in Comparative Toxicogenomics Database, through Pathway Commons

ERV18-1 is affected by (+)-catechin [PMID 24763279]; paraoxon [PMID 24413757].